MNXR117524: RXN-12396.c

Reaction: all-trans-lycopene (MNXM1364638) + 2 O2 (MNXM735438) = 10',6-diapocarotene-10',6-dial (MNXM14682) + sulcatone (MNXM2867) + (3E,5E)-6,10-dimethylundeca-3,5,9-trien-2-one (MNXM9061)
Mass and charge balanced.
Compounds:
- all-trans-lycopene (MNXM1364638; chebi:15948), C40H56, charge 0, SMILES CC(C)=CCC/C(C)=C/C=C/C(C)=C/C=C/C(C)=C/C=C/C=C(C)/C=C/C=C(C)/C=C/C=C(\C)CCC=C(C)C
- O2 (MNXM735438; chebi:15379), O2, charge 0, SMILES O=O
- 10',6-diapocarotene-10',6-dial (MNXM14682; metacycM:CPD-13373), C19H22O2, charge 0, SMILES CC(/C=C/C=O)=C\C=C\C=C(C)\C=C\C=C(C)\C=C\C=O
- sulcatone (MNXM2867; chebi:16310), C8H14O, charge 0, SMILES CC(=O)CCC=C(C)C
- (3E,5E)-6,10-dimethylundeca-3,5,9-trien-2-one (MNXM9061; chebi:67207), C13H20O, charge 0, SMILES CC(=O)/C=C/C=C(\C)CCC=C(C)C

The same reaction in each source database:
- MetaCyc RXN-12396: all-trans-lycopene + 2 dioxygen => pseudoionone + 10',6-diapocarotene-10',6-dial + sulcatone
- ModelSEED rxn22865 (RXN-12396.c): 2 O2 + Lycopene = Sulcatone + pseudoionone + (2E,4E,6E,8E,10E,12E,14E)-4,8,13-trimethylhexadeca-2,4,6,8,10,12,14-heptaenedial
